# Rex regulon

Organism: Streptomyces avermitilis MA-4680
Source: RegPrecise 3
Regulator type: Transcription factor
Regulation mode: repressor
Size: 40 genes in 9 operons
Method: comparative genomics reconstruction; positions are relative to the first gene's start codon

Regulated operons:
Operon whiB
  Site: TCGTGAAAGCGTTCACAT at -60 (score 5.9)
  whiB (SAV_3016): WhiB-family transcriptional regulator involved in differentiation and sporulation
Operon SCO3101-mazG
  Site: TTGTGCACCGTCGCACAA at -36 (score 4.5)
  SCO3101 (SAV_3538): putative lipoprotein
  mazG (SAV_3537): Nucleoside triphosphate pyrophosphohydrolase MazG
Operon ndh
  Site: TTGTGAAGGGGCGCACGA at -136 (score 4.6)
  ndh (SAV_3529): NADH dehydrogenase (EC 1.6.99.3)
Operon hppA
  Site: TCGTGAATTGATTCACGA at -212 (score 5.2)
  hppA (SAV_4616): Pyrophosphate-energized proton pump (EC 3.6.1.1)
Operon rex-hemA-hemC-hemD-hemB
  Site: TTGTGCACGCGTTCACAA at -94 (score 5.8)
  rex (SAV_4738): Redox-sensitive transcriptional regulator Rex
  hemA (SAV_4739): Glutamyl-tRNA reductase (EC 1.2.1.70)
  hemC (SAV_4740): Porphobilinogen deaminase (EC 2.5.1.61)
  hemD (SAV_4741): Uroporphyrinogen-III methyltransferase (EC 2.1.1.107) / Uroporphyrinogen-III synthase (EC 4.2.1.75)
  hemB (SAV_4742): Porphobilinogen synthase (EC 4.2.1.24)
Operon resA-ccdA-resB-resC
  Site: ATGCGAAACTTTTCACAT at -16 (score 4.9)
  resA (SAV_4798): Thiol:disulfide oxidoreductase related to ResA
  ccdA (SAV_4799): Cytochrome c-type biogenesis protein CcdA (DsbD analog)
  resB (SAV_4800): Ccs1/ResB-related putative cytochrome C-type biogenesis protein
  resC (SAV_4801): Cytochrome c-type biogenesis protein CcsA/ResC
Operon atpI-atpB-atpE-atpF-atpH-atpA-atpG-atpD-atpC
  Site: TTGTGATACGGTTCACGA at -154 (score 5)
  atpI (SAV_2888): ATP synthase protein I
  atpB (SAV_2887): ATP synthase A chain (EC 3.6.3.14)
  atpE (SAV_2886): ATP synthase C chain (EC 3.6.3.14)
  atpF (SAV_2885): ATP synthase B chain (EC 3.6.3.14)
  atpH (SAV_2884): ATP synthase delta chain (EC 3.6.3.14)
  atpA (SAV_2883): ATP synthase alpha chain (EC 3.6.3.14)
  atpG (SAV_2882): ATP synthase gamma chain (EC 3.6.3.14)
  atpD (SAV_2881): ATP synthase beta chain (EC 3.6.3.14)
  atpC (SAV_2880): ATP synthase epsilon chain (EC 3.6.3.14)
Operon cydA-cydB-cydCD
  Site: ATGTGAACGCGTTCACAA at -98 (score 5.9)
  cydA (SAV_4260): Cytochrome d ubiquinol oxidase subunit I (EC 1.10.3.-)
  cydB (SAV_4259): Cytochrome d ubiquinol oxidase subunit II (EC 1.10.3.-)
  cydCD (SAV_4258): ABC transporter permease CydC / ATP-binding protein CydD
Operon nuoA-nuoB-nuoCD-nuoCD-nuoE-nuoF-nuoG-nuoH-nuoI-nuoJ-nuoK-nuoL-nuoM-nuoN
  Site: TTGTGACCTGCTTCACAT at -164 (score 5)
  nuoA (SAV_4837): NADH ubiquinone oxidoreductase chain A (EC 1.6.5.3)
  nuoB (SAV_4838): NADH-ubiquinone oxidoreductase chain B (EC 1.6.5.3)
  nuoCD (SAV_4839): NADH-ubiquinone oxidoreductase chain C, chainD (EC 1.6.5.3)
  nuoCD (SAV_4840): NADH-ubiquinone oxidoreductase chain C, chainD (EC 1.6.5.3)
  nuoE (SAV_4841): NADH-ubiquinone oxidoreductase chain E (EC 1.6.5.3)
  nuoF (SAV_4842): NADH-ubiquinone oxidoreductase chain F (EC 1.6.5.3)
  nuoG (SAV_4843): NADH-ubiquinone oxidoreductase chain G (EC 1.6.5.3)
  nuoH (SAV_4844): NADH-ubiquinone oxidoreductase chain H (EC 1.6.5.3)
  nuoI (SAV_4845): NADH-quinone oxidoreductase, chain I
  nuoJ (SAV_4846): NADH-ubiquinone oxidoreductase chain J (EC 1.6.5.3)
  nuoK (SAV_4847): NADH-ubiquinone oxidoreductase chain K (EC 1.6.5.3)
  nuoL (SAV_4848): NADH-ubiquinone oxidoreductase chain L (EC 1.6.5.3)
  nuoM (SAV_4849): NADH-ubiquinone oxidoreductase chain M (EC 1.6.5.3)
  nuoN (SAV_4850): NADH-ubiquinone oxidoreductase chain N (EC 1.6.5.3)

Biological process: Energy metabolism
Effector: NADH
Regulator family: Rex
Regulator locus tag: SAV_4738
Regulog: Rex - Actinomycetales
